MNXR183084: reaction in the MetaNetX namespace

Reaction: D-mannose + (Man)1(*)2 = 2 1,6-alpha-D-Mannosyloligosaccharide + H2O
Not balanced or not checked.

The same reaction in each source database:
- ModelSEED rxn39620: H2O + 2 1,6-alpha-D-Mannosyloligosaccharide = D-Mannose + (Man)1(*)2
